# EFNA5
Organism: Homo sapiens
Identifier: P52803
Protein name: Ephrin-A5

Regulation collected from pathway and interaction resources:
- EPHA3 (Ephrin type-A receptor 3) acts on EFNA5 [BioGRID, CellCall, CellPhoneDB, HINT, HPMR, HPRD, PhosphoPoint, Wang; PMID 22242939, 9245480, 19823572, 25993310, 33961781, 9195962, 9330863, 9751130]
- EPHA4 (Ephrin type-A receptor 4) acts on EFNA5 [CellCall, DIP, HINT, HPMR, HPRD, IntAct, PhosphoPoint, Ramilowski2015, Wang; PMID 9330863, 19836338, 23812375, 23959867, 33961781, 8755474]
- EPHA2 (Ephrin type-A receptor 2) acts on EFNA5 [CellCall, DIP, HINT, HPRD, IntAct, PhosphoPoint, Ramilowski2015; PMID 9330863, 20228801, 20505120, 33961781, 9245480]
- EPHA5 (Ephrin type-A receptor 5) acts on EFNA5 [CellCall, HPMR, HPRD, PhosphoPoint, Wang; PMID 9330863, 10531456]
- EPHA8 (Ephrin type-A receptor 8) acts on EFNA5 [CellCall, HPMR, HPRD, PhosphoPoint, Ramilowski2015, Wang; PMID 9330863, 11416136]
- EPHA7 (Ephrin type-A receptor 7) acts on EFNA5 [BioGRID, CellCall, HPRD, PhosphoPoint, Ramilowski2015, Wang; PMID 10366629]
- EPHB1 (Ephrin type-B receptor 1) acts on EFNA5 [HPRD, PhosphoPoint; PMID 9245480]
- EPHB2 (Ephrin type-B receptor 2) acts on EFNA5 [HPRD, PhosphoPoint, Ramilowski2015; PMID 15107857]
- ITGB1 (Integrin beta-1) acts on EFNA5 [Cellinker; PMID 11032807]
- Signalling regulators without a cited paper, each acts on EFNA5: EPHA6 [CellCall, PhosphoPoint, Wang]; EPHB6 [Ramilowski2015]
- ASCL1 (Achaete-scute homolog 1) induces transcription of EFNA5 [Pavlidis2021; PMID 28614915]
- E2F6 (Transcription factor E2F6) induces transcription of EFNA5 [HTRI, HTRIdb, DoRothEA confidence D; PMID 12909625]
- FOXP3 (Forkhead box protein P3) regulates transcription of EFNA5 [HTRIdb; PMID 20554955]
- MSX2 (Homeobox protein MSX-2) induces transcription of EFNA5 [ExTRI, NTNU.Curated; PMID 23425387]
- hsa-miR-877 targets the mRNA of EFNA5 [miRecords; PMID 21914725]
- hsa-miR-877* targets the mRNA of EFNA5 [miRecords; PMID 21914725]
- Binding partners, no direction known: ABL1 [DOMINO, SPIKE; PMID 17474147]; RHCG [HuRI, IntAct; PMID 32296183]

Intercellular roles and location: adhesion, cell adhesion, cell surface, cell surface ligand, extracellular, intracellular, ligand, plasma membrane, plasma membrane peripheral, plasma membrane transmembrane, transmembrane, transmembrane predicted
SignaLink pathways: Receptor tyrosine kinase